TGFB3 (transforming growth factor, beta 3)
Signalling relations curated in SPIKE. Organism: Homo sapiens.

Member of: TGF-beta (family)
Upstream: HIF1A/ARNT regulates (effect not stated) TGFB3 by transcription regulation [Nishi 2004, PMID 15155569]
Interacts with: TGFBR2 (Y2H) [PMID 11382746, 17145710]; TGFBR3 [PMID 11382746]